Respiratory chain in Helicobacter pylori 26695
Subsystem of iIT341, a genome-scale metabolic model of Helicobacter pylori 26695. It holds 10 reactions and 39 genes.

1. ATP synthase (four protons for one ATP), EC 3.6.3.14
   ADP [cytosol] + 4 H+ [extracellular space] + Phosphate [cytosol] <=> ATP [cytosol] + H2O [cytosol] + 3 H+ [cytosol]
   Genes: HP1212 and atpC and (HP1136 and HP1137) and HP1135 and HP1132 and HP1133 and HP0828 and HP1134

2. FMN reductase, EC 1.5.1.38, 1.5.1.39, 1.5.1.-
   Reduced FMN + Nicotinamide adenine dinucleotide phosphate => FMN + H+ + Nicotinamide adenine dinucleotide phosphate - reduced  (cytosol)
   Genes: HP0642 and HP1161

3. FRDO, EC 1.18.1.2
   Reduced ferredoxin + Nicotinamide adenine dinucleotide phosphate => Oxidized ferredoxin + H+ + Nicotinamide adenine dinucleotide phosphate - reduced  (cytosol)

4. CYOO HP
   4 Ferrocytochrome c-553 [cytosol] + 5.98 H+ [cytosol] + O2 [cytosol] => 4 Ferricytochrome c-553 [cytosol] + 1.99 H2O [cytosol] + 2 H+ [extracellular space] + 0.005 Superoxide anion [cytosol]
   Genes: HP0147 and HP0146 and HP1227 and HP0144 and HP0145

5. BC10 new
   2 Ferricytochrome c-553 [cytosol] + 2 H+ [cytosol] + Menaquinol 6 [cytosol] => 2 Ferrocytochrome c-553 [cytosol] + 4 H+ [extracellular space] + Menaquinone 6 [cytosol]
   Genes: HP1540 and (HP1539 and fbcH) and HP1227

6. FADOX
   Flavin adenine dinucleotide reduced + Menaquinone 6 => Flavin adenine dinucleotide oxidized + Menaquinol 6  (cytosol)

7. LDH D1
   D-Lactate + Menaquinone 6 <=> Menaquinol 6 + Pyruvate  (cytosol)
   Genes: HP1222

8. HYDA1
   Hydrogen [extracellular space] + 2 H+ [cytosol] + Menaquinone 6 [cytosol] => 2 H+ [extracellular space] + Menaquinol 6 [cytosol]
   Genes: HP0633 and HP0631 and HP0632 and HP0634

9. NADPHQR
   H+ + Menaquinone 6 + Nicotinamide adenine dinucleotide phosphate - reduced => Menaquinol 6 + Nicotinamide adenine dinucleotide phosphate  (cytosol)
   Genes: HP0630

10. NDH 1
   3 H+ [cytosol] + Menaquinone 6 [cytosol] + Nicotinamide adenine dinucleotide phosphate - reduced [cytosol] => 2 H+ [extracellular space] + Menaquinol 6 [cytosol] + Nicotinamide adenine dinucleotide phosphate [cytosol]
   Genes: HP1273 and HP1272 and HP1271 and HP1260 and HP1269 and HP1261 and HP1264 and HP1266 and HP1270 and HP1262 and HP1267 and HP1265 and HP1263 and HP1268